sesamin
Mus musculus, Comparative Toxicogenomics Database, MeSH C054125

Interactions in context:
- sesamin inhibits the reaction [nickel sulfate results in increased expression of BAX protein] (PMID 23317420)
- sesamin inhibits the reaction [nickel sulfate results in decreased expression of BCL2 protein] (PMID 23317420)
- sesamin inhibits the reaction [nickel sulfate results in increased cleavage of CASP3 protein] (PMID 23317420)
- sesamin inhibits the reaction [nickel sulfate results in decreased activity of CAT protein] (PMID 23317420)
- sesamin inhibits the reaction [1-Methyl-4-phenylpyridinium results in increased expression of IL1B mRNA] (PMID 22919443)
- sesamin inhibits the reaction [1-Methyl-4-phenylpyridinium results in increased expression of IL1B protein] (PMID 22919443)
- sesamin inhibits the reaction [1-Methyl-4-phenylpyridinium results in increased expression of IL6 mRNA] (PMID 22919443)
- sesamin inhibits the reaction [1-Methyl-4-phenylpyridinium results in increased expression of IL6 protein] (PMID 22919443)
- sesamin inhibits the reaction [1-Methyl-4-phenylpyridinium results in increased expression of TNF mRNA] (PMID 22919443)
- sesamin inhibits the reaction [1-Methyl-4-phenylpyridinium results in increased expression of TNF protein] (PMID 22919443)

Effects on cell and tissue processes:
- sesamin inhibits the reaction [deoxynivalenol results in decreased cell population proliferation], in Leydig Cells, Cell Line, Tumor (PMID 26783879)
- [Vitamin E co-treated with sesamin] inhibits the reaction [deoxynivalenol results in decreased cell population proliferation], in Leydig Cells, Cell Line, Tumor (PMID 26783879)
- sesamin inhibits the reaction [nickel sulfate results in increased DNA modification], in Liver (PMID 23317420)
- sesamin inhibits the reaction [nickel sulfate results in increased lipid oxidation], in Liver (PMID 23317420)
- sesamin inhibits the reaction [nickel sulfate results in increased positive regulation of apoptotic process], in Liver (PMID 23317420)
- sesamin inhibits the reaction [nickel sulfate results in decreased positive regulation of glutathione peroxidase activity], in Liver (PMID 23317420)
- sesamin inhibits the reaction [nickel sulfate results in decreased positive regulation of phosphatidylinositol 3-kinase signaling], in Liver (PMID 23317420)
- sesamin inhibits the reaction [nickel sulfate results in decreased positive regulation of protein kinase B signaling], in Liver (PMID 23317420)
- sesamin inhibits the reaction [nickel sulfate results in increased positive regulation of reactive oxygen species biosynthetic process], in Liver (PMID 23317420)
- sesamin inhibits the reaction [nickel sulfate results in decreased positive regulation of superoxide dismutase activity], in Liver (PMID 23317420)
- [sesamin co-treated with Vitamin E] inhibits the reaction [deoxynivalenol results in increased reactive oxygen species biosynthetic process], in Leydig Cells, Cell Line, Tumor (PMID 26783879)
- [sesamin co-treated with Vitamin E] inhibits the reaction [Zearalenone results in increased reactive oxygen species biosynthetic process], in Leydig Cells, Cell Line, Tumor (PMID 26783879)
- sesamin inhibits the reaction [deoxynivalenol results in increased reactive oxygen species biosynthetic process], in Leydig Cells, Cell Line, Tumor (PMID 26783879)
- sesamin inhibits the reaction [Zearalenone results in increased reactive oxygen species biosynthetic process], in Leydig Cells, Cell Line, Tumor (PMID 26783879)
